dTDP-beta-L-mycarose biosynthesis (MetaCyc pathway; reactions matched in BKMS-react)

1. dTTP + alpha-D-glucose 1-phosphate = diphosphate + dTDP-alpha-D-glucose
   enzyme: glucose-1-phosphate thymidylyltransferase (EC 2.7.7.24) [Escherichia coli K-12 rfbA, rffH; Bacillus subtilis subsp. subtilis str. 168 rmlA]; UTP-monosaccharide-1-phosphate uridylyltransferase (EC 2.7.7.64) [Arabidopsis thaliana USP]; UTP-glucose-1-phosphate uridylyltransferase (EC 2.7.7.9) [Homo sapiens UGP2; Mus musculus Ugp2; Saccharomyces cerevisiae S288C UGP1, YHL012W; Escherichia coli K-12 galF, galU; Arabidopsis thaliana GLCNAC1PUT2, UGP1, UGP2, UGP3; Bacillus subtilis subsp. subtilis str. 168 gtaB, yngB, ytdA]
   note: natural substrates
   ids: KEGG R02328; MetaCyc DTDPGLUCOSEPP-RXN; SABIO-RK 2281,8935; BRENDA BR47871,BS426212
2. dTDP-4-dehydro-6-deoxy-alpha-D-glucopyranose = dTDP-2,6-dideoxy-D-glycero-hex-2-enos-4-ulose + H2O
   enzyme: dTDP-4-dehydro-6-deoxy-alpha-D-glucopyranose 2,3-dehydratase (EC 4.2.1.159); no enzyme assigned
   note: natural substrates
   ids: KEGG R06428; MetaCyc RXN-12404; BRENDA BR51536
3. S-Adenosyl-L-methionine + dTDP-4-oxo-2,6-dideoxy-D-allose <=> S-Adenosyl-L-homocysteine + dTDP-3-methyl-4-oxo-2,6-dideoxy-D-glucose
   enzyme:  (EC 2.1.1)
   note: The enzyme is involved in the biosynthesis of the antibiotic |FRAME: CPD-13955| in |FRAME: TAX-41951| |CITS: [21960454]|.; natural substrates
   ids: MetaCyc RXN-12941
4. dTDP-4-dehydro-2,6-dideoxy-alpha-D-allose + NADP+ = dTDP-2,6-dideoxy-D-glycero-hex-2-enos-4-ulose + NADPH + H+
   enzyme:  (EC 1.17.1)
   note: natural substrates
   ids: MetaCyc RXN-12940
5. dTDP-4-dehydro-2,6-dideoxy-alpha-D-allose + NAD+ = dTDP-2,6-dideoxy-D-glycero-hex-2-enos-4-ulose + NADH + H+
   enzyme:  (EC 1.17.1)
   note: natural substrates
   ids: MetaCyc RXN-12940_WOP
6. dTDP-alpha-D-glucose = dTDP-4-dehydro-6-deoxy-alpha-D-glucose + H2O
   enzyme: dTDP-glucose 4,6-dehydratase (EC 4.2.1.46) [Escherichia coli K-12 rfbB, rffG; Bacillus subtilis subsp. subtilis str. 168 rfbB]; UDP-glucose 4,6-dehydratase (EC 4.2.1.76) [Homo sapiens TGDS; Mus musculus Tgds; Arabidopsis thaliana RHM1, RHM2, RHM3]
   note: natural substrates
   ids: KEGG R06513; MetaCyc DTDPGLUCDEHYDRAT-RXN; SABIO-RK 2648,8948; BRENDA BR425
7. dTDP-3-methyl-4-oxo-2,6-dideoxy-D-glucose <=> dTDP-3-methyl-4-oxo-2,6-dideoxy-L-allose
   enzyme:  (EC 5.1.3)
   note: natural substrates
   ids: MetaCyc RXN-12942
8. dTDP-3-methyl-4-oxo-2,6-dideoxy-L-allose + NADPH + H+ <=> dTDP-L-mycarose + NADP+
   enzyme:  (EC 1.1.1)
   note: 4-oxoreductase,EryB4 TylC4; natural substrates
   ids: KEGG R06436; MetaCyc RXN-12935
Gene names in square brackets are Swiss-Prot proteins with that EC number.